RALGPS1 (Homo sapiens): relations recorded in Comparative Toxicogenomics Database
This database curates links between chemicals and genes. Its gene-to-gene pairs are inferred by rule, often only because both genes are linked to the same chemical, so the cited papers may not show a direct effect.

RALGPS1 has its expression controlled by NOG [PMID 27188386]; TGFB1 [PMID 30165855].
RALGPS1 has its state changed by ABCB1 [PMID 25728017, 28903495]; ALAD [PMID 16341691, 19515364, 20510440, 28903495, 30025905, 30081045]; ALDH2 [PMID 28212632, 28903495]; BACH1 [PMID 28903495, 36096218]; GCLM [PMID 25728017, 28903495]; GSTT1 [PMID 25728017, 28903495]; HECTD4 [PMID 28212632, 28903495]; MT2A [PMID 22005883, 28903495]; MYL2 [PMID 28212632, 28903495]; SLC11A2 [PMID 25483413, 28903495]; SLC4A7 [PMID 17687451, 28903495]; STIM1 [PMID 24953315, 28903495]; TRPC1 [PMID 24953315, 28903495]; VDR [PMID 19515364, 20692022, 23433214, 28903495].
RALGPS1 is affected by 17beta-estradiol [PMID 30165855]; 4,4'-sulfonyldiphenol [PMID 31601247]; Aflatoxin B2 alpha [PMID 30157460]; Arsenic [PMID 25304211]; Arsenic Trioxide [PMID 20458559]; N(alpha)-methyl-L-tryptophan [PMID 31054353]; N-Nitrosopyrrolidine [PMID 32234424]; O-methyleugenol [PMID 32234424]; Selenium [PMID 19244175]; Vitamin E [PMID 19244175]; aflatoxin B1 [PMID 20106945, 30157460, 32234424]; aristolochic acid A [PMID 33212167]; benzo[a]pyrene [PMID 20106945, 21632981, 27901495, 30157460, 32234424]; butanal [PMID 26079696]; caffeine [PMID 35688186]; cisplatin [PMID 27392435]; copper(II) sulfate [PMID 19549813]; cyclosporin A [PMID 20106945, 22147139]; dorsomorphin [PMID 27188386]; hydralazine [PMID 17183730]; lead(0) [PMID 28903495]; methylmercury chloride [PMID 28001369]; paracetamol [PMID 29067470]; phenylmercury acetate [PMID 26272509, 27188386]; silicon dioxide [PMID 25895662].
RALGPS1 is affected by sunitinib [PMID 31533062]; trichostatin A [PMID 24935251, 26272509, 27188386]; valproic acid [PMID 17183730, 24935251, 25979313, 29154799].